Regulon: TreR regulon
Organism: Clostridium botulinum A str. ATCC 3502
Source: RegPrecise 3
Regulator type: Transcription factor
Regulation mode: repressor
Size: 3 genes in 1 operons
Method: comparative genomics reconstruction; positions are relative to the first gene's start codon
Biological process: Trehalose utilization
Effector: Trehalose-6-phosphate
Regulator family: GntR/Others
Regulator locus tag: CBO1989
Regulog: TreR - Clostridia-1

Regulated operons:
- treP-treA-treR. Sites: AACATGTACGTACAAGAT at -106 (score 5.7); CACTTGTACGTACATCTT at -73 (score 5.4). Genes: treP (CBO1987): Trehalose-specific PTS system, EIIABC component (EC 2.7.1.69); treA (CBO1988): Trehalose-6-phosphate hydrolase (EC 3.2.1.93); treR (CBO1989): Trehalose transcriptional repressor, GntR family.
